geranyl-diphosphate diphosphate-lyase [cyclizing, (-)-camphene-forming]
KEGG reaction R09972

[Equation]
Geranyl diphosphate <=> (-)-Camphene + Diphosphate

[Compounds]
* Diphosphate (C00013, H4P2O7)
* Geranyl diphosphate (C00341, C10H20O7P2)
* (-)-Camphene (C06305, C10H16)

[Substrate-product pairs]
* Geranyl diphosphate / (-)-Camphene (RC02304)

[Pathways]
* Monoterpenoid biosynthesis (map00902)
* Metabolic pathways (map01100)

[Enzymes]
* (-)-camphene synthase (EC 4.2.3.117)

[Orthologs]
* (-)-camphene/tricyclene/(4S)-limonene/myrcene synthase (TPS3, K21925)
* (-)-camphene synthase (AG6, K22208)

[Cross-references]
* RHEA: 25487
